asparagine biosynthesis I

Organism: Homo sapiens
Source: HumanCyc 17.1

Reactions in order:
1. H2O + L-aspartate + L-glutamine + ATP => diphosphate + L-asparagine + H+ + AMP + L-glutamate (EC 6.3.5.4; ASNSYNB-RXN)
   enzyme: Asparagine synthetase [glutamine-hydrolyzing], encoded by ASNS

Genes (1): ASNS

Identifier: ASPARAGINE-BIOSYNTHESIS
Pathway class: L-asparagine Biosynthesis
Evidence: computational, experimental
References: PMID 23163

Summary:
In humans, L-asparagine is biosynthesized from L-aspartate by asparagine synthetase using L-glutamine as an amino group donor.
